4-(1-D-Ribitylamino)-5-aminouracil (cpd29668) in ModelSEED biochemistry

formula C9H16N4O6, charge 0

BiGG 4r5au

Formed in:
- H2O + 5-Amino-6--5-phosphoribitylaminouracil <=> Phosphate + 4-(1-D-Ribitylamino)-5-aminouracil (rxn30054)
- 2 6-7-Dimethyl-8--1-D-ribityllumazine <=> Riboflavin + 4-(1-D-Ribitylamino)-5-aminouracil (rxn30057, EC 2.5.1.9)
Consumed in:
- 3-4-dihydroxy-2-butanone4-phosphate + 4-(1-D-Ribitylamino)-5-aminouracil <=> 2 H2O + Phosphate + 6-7-Dimethyl-8--1-D-ribityllumazine (rxn30056, EC 2.5.1.9)